One subsystem of Sco-GEM, a genome-scale metabolic model of Streptomyces coelicolor A3(2): 1 reaction and 1 gene.
The model file names no subsystems; reactions are grouped by the subsystem or pathway that their identifiers have in BiGG, VMH, KEGG or MetaCyc, so a group may be only a fragment of its pathway.

- Carbamoyl phosphate + Ornithine -> L-Citrulline + H+ + Phosphate in the cytoplasm. ornithine carbamoyltransferase (irreversible) (EC 2.1.3.3), encoded by SCO5976.

Subsystem: Arginine and proline metabolism;Urea cycle and metabolism of amino groups